PTGR2 (Homo sapiens): relations recorded in Comparative Toxicogenomics Database
Pathway Commons computed the links between genes from records about chemicals. Many just mean that two genes share a chemical or a treatment in the cited papers.

PTGR2 has its expression controlled by ESR2 [PMID 20884965]; NOG [PMID 27188386].
PTGR2 has its state changed by OGA.
PTGR2 is affected by Aflatoxin B2 alpha [PMID 30157460]; CGP 52608 [PMID 28238834]; Copper [PMID 20971185]; Gold [PMID 25523186]; Vincristine [PMID 23649840]; acrylamide [PMID 32763439]; aflatoxin B1 [PMID 21632981, 30157460]; all-trans-retinoic acid [PMID 33167477]; benzo[a]pyrene [PMID 20106945, 21632981, 22228805]; butan-1-ol [PMID 29432896]; butanal [PMID 26079696]; caffeine [PMID 35688186]; cisplatin [PMID 27392435]; cyclosporin A [PMID 19770486, 20106945]; dorsomorphin [PMID 27188386]; doxorubicin [PMID 29803840]; entinostat [PMID 27188386]; enzyme inhibitor [PMID 23301498]; ethyl methanesulfonate [PMID 23649840]; formaldehyde [PMID 23649840]; genistein [PMID 20884965]; hydrogen peroxide [PMID 18951874]; hydroquinone [PMID 31256213]; methyl methanesulfonate [PMID 23649840]; methylmercury chloride [PMID 23179753, 23458150, 27188386].
PTGR2 is affected by paracetamol [PMID 22230336]; progesterone [PMID 18037150]; quercetin [PMID 21632981]; silicon dioxide [PMID 25895662]; trichostatin A [PMID 26272509, 27188386]; urethane [PMID 28818685]; valproic acid [PMID 23179753, 23527032, 26272509, 27188386, 28001369, 29154799].
PTGR2 is in a complex with RORA.